Left side:
- 9-cis-retinal: CHEBI:78273; formula C20H28O, charge 0; SMILES CC1=C(/C=C/C(C)=C\C=C\C(C)=C\C=O)C(C)(C)CCC1
- reduced [NADPH--hemoprotein reductase]: GENERIC:11964; reactive part FMNH2 (CHEBI:57618)
- O2 [dioxygen]: CHEBI:15379; formula O2, charge 0; SMILES O=O
Right side:
- 9-cis-retinoate: CHEBI:78630; formula C20H27O2, charge -1; SMILES CC1=C(/C=C/C(C)=C\C=C\C(C)=C\C(=O)[O-])C(C)(C)CCC1
- oxidized [NADPH--hemoprotein reductase]: GENERIC:11965; reactive part FMN (CHEBI:58210)
- H2O [water]: CHEBI:15377; formula H2O, charge 0; SMILES O
- 2 x H(+) [hydron]: CHEBI:15378; formula H, charge 1; SMILES [H+]
Reaction SMILES (left to right): CC1=C(/C=C/C(C)=C\C=C\C(C)=C\C=O)C(C)(C)CCC1.CC1=C(C)C=C2C(=C1)NC1=C(NC(=O)NC1=O)N2C[C@H](O)[C@H](O)[C@H](O)COP(=O)([O-])[O-].O=O>>CC1=C(/C=C/C(C)=C\C=C\C(C)=C\C(=O)[O-])C(C)(C)CCC1.CC1=C(C)C=C2C(=C1)/N=C1/C(=O)[N-]C(=O)N=C1N2C[C@H](O)[C@H](O)[C@H](O)COP(=O)([O-])[O-].[H]O[H].[H+].[H+]
Status: approved, chemically balanced.

Enzymes curated in Swiss-Prot (1 proteins, 1 organisms):
- Rattus norvegicus (Rat): CYP2J4, Cytochrome P450 2J4 (Q9QXF7; physiological direction left-to-right; experimental; PMID:9606960)

Literature: PMID:9606960

These participants make up RHEA:65524: 9-cis-retinal + reduced [NADPH--hemoprotein reductase] + O2 = 9-cis-retinoate + oxidized [NADPH--hemoprotein reductase] + H2O + 2 H(+)
